Text mining of the figure suggests these Homo sapiens genes: HLA-DRB1, BHMT, MTHFR, VIT, CBS

Caption: Methionine metabolic pathway in the liver highlighting the importance of the methyltransferase-catalyzed reactions maintained by the cycling of the main participants, methionine, S-adenosylmethionine (SAM), S-adenosylhomocysteine (SAH) and homocysteine. The hepatocellular ratio of SAM to SAH is critical in controlling many transmethylation reactions.
Paper: Role of transmethylation reactions in alcoholic liver disease. Kusum K Kharbanda. World J Gastroenterol. 2007 Oct 7;13(37):4947-4954. PMC4434617, F1
Pathway figure: Role of transmethylation reactions in alcoholic liver disease
